Lrrc8c (MGI:MGI:2140839)
GO-CAM causal activity model. Organism: Mus musculus.

Annotated activities:
- Lrrc8c acts causally upstream of or within fat cell differentiation [mutant phenotype: PMID 15184384]
Other statements:
- Lrrc8c (located in endoplasmic reticulum) [direct assay: PMID 15184384]